Organism: Homo sapiens
Source: UniProt keyword, keyword

Members (102):
ACOD1, AZU1, BPI, BPIFA1, BPIFA2, CAMP, CCL20, CHGA, CHI3L1, CST11, CST9, CTSG, CXCL6, DCD, DEFA1B, DEFA3, DEFA4, DEFA5, DEFA6, DEFB1, DEFB103B, DEFB104A, DEFB105A, DEFB106B, DEFB107B, DEFB108A, DEFB108B, DEFB109B, DEFB110, DEFB112, DEFB113, DEFB114, DEFB115, DEFB116, DEFB118, DEFB119, DEFB121, DEFB123, DEFB124, DEFB125, DEFB126, DEFB127, DEFB128, DEFB129, DEFB130A, DEFB130B, DEFB131A, DEFB131B, DEFB132, DEFB133
DEFB134, DEFB135, DEFB136, DEFB4A, EPPIN, GALP, GBP2, GBP5, GBP6, GBP7, GNLY, GPR15LG, H2BC11, H2BC12, H2BC12L, H2BC21, H2BC7, HAMP, HP, HTN1, HTN3, LBP, LCE3A, LCE3B, LCE3C, LEAP2, LPO, LTF, LYZ, LYZL6, PGLYRP1, PGLYRP3, PGLYRP4, PLA2G2A, PPBP, PRG2, REG3A, REG3G, RNASE3, RNASE4, RNASE6, RNASE7, ROMO1, S100A12, S100A8, S100A9, SLPI, SPAG11A, SPAG11B, SPRR2A
VGF, WFDC12

Category: Antimicrobial